yuehchukene
Rattus norvegicus, Comparative Toxicogenomics Database, MeSH C047409

Effects on cell and tissue processes:
- yuehchukene results in decreased embryo implantation, in Embryo, Mammalian (PMID 17340519)
